SynGO synapse annotation of Plat
Organism: Rattus norvegicus
Type: Gene Ontology causal activity model
Rationale: tPA localizes to postsynapes opposite to synapsin (Fig. 1C) in primary hippocampal neurons and is co-enriched with PSD-95 in synaptoneurosome preparations (Fig. 5B). 17/11/2017 Pim - Fig.4: Expression of tPA mRNA in dendrite Figure shows that the tPA protein is expressed by and therefore localized to the denditic compartment. The synaptic localization show in Fig.1 is therefore (at least) postsynaptic. 25/11/2017 eg Evidence for activity-dependent release is provided by the study by Lochner et al. (2005) PMID 16555239. Accordingly the site of action is supposedly the synaptic cleft or the perisynaptic extracellular matrix.. Experimental description: "...the hippocampus was removed from embryonic day 18 (E18) rat embryos" (page 9426)

Annotated activities:
1. activity of Plat [cell fractionation, cell-based assay, immunodetection assay, qualitative western immunoblotting, wide-field fluorescence microscopy: PMID 15496678]
   occurs in: postsynapse (part of brain) [PMID 15496678]

Gene products: Plat